Tyrosine Phosphatase SHP2: A New Target for Insulin Resistance?
The Tyrosine Phosphatase SHP2: A New Target for Insulin Resistance?. Céline Saint-Laurent, et al. Biomedicines. 2022 Sep;10(9):2139. PMC9495760, F1

SH2 containing protein tyrosine phosphatase (SHP2) in insulin signaling: At the cellular level, SHP2 plays a negative role in insulin metabolic pathway by dephosphorylating phosphoinositide 3-kinase (PI3K)-binding sites (in yellow) and through RAS/Mitogen Activated Protein Kinase (MAPK)-dependent inhibitory phosphorylation (in red). This results in the downregulation of insulin-dependent glucose uptake and storage, and the increase of glucose production, notably in the liver, all contributing to hyperglycemia. In addition, SHP2 promotes a proinflammatory M1 state in macrophages, which triggers inflammation-dependent insulin resistance. On the other side, SHP2 has protective effects against insulin resistance by (i) promoting insulin biosynthesis in pancreas, (ii) regulating the development and function of adipose tissue, and (iii) stimulating central, leptin-dependent, energy expenditure. DAG: diacylglycerol, FFA: free fatty acid, InsR: insulin receptor. Created with BioRender.com accessed on 30 June 2022.

Possible Homo sapiens genes, matched automatically to the figure's text: INSR, IRS1, IL6, IL1B
Possible Mus musculus genes, matched automatically to the figure's text: ras, Insr, Irs1, Il6, Il1b
